Mevalonic Aciduria
Source: PathBank, through Pathway Commons. Organism: Homo sapiens.
Genes (23): ACAT1, ACAT2, CYP51A1, DHCR24, EBP, FDFT1, FDPS, GGPS1, HMGCR, HMGCS2, HSD17B7, IDI1, LIPA, LSS, MSMO1, MVD, MVK, NSDHL, PMVK, SC5D, SOAT1, SQLE, TM7SF2
Small molecules (35): (3S)-3-hydroxy-3-methylglutaryl-CoA; (R)-5-diphosphomevalonic acid; (R)-5-phosphomevalonic acid; (S)-2,3-epoxysqualene; 14-demethyllanosterol; 2-trans,6-trans-farnesyl diphosphate; 24,25-dihydrolanosterol; 3-Keto-4-methylzymosterol; 4,4-Dimethyl-5a-cholesta-8-en-3b-ol; 4,4-dimethyl-5alpha-cholesta-8,14,24-trien-3beta-ol; 4a-Carboxy-4b-methyl-5a-cholesta-8,24-dien-3b-ol; 4alpha-methylzymosterol; 5alpha-cholest-7-en-3beta-ol; 5alpha-cholest-8-en-3beta-ol; 5alpha-cholesta-7,24-dien-3beta-ol; 7-dehydrodesmosterol; 8-Dehydrocholesterol; Coenzyme A; acetoacetyl-CoA; acetyl-CoA; calciol; cholesta-5,7-dien-3beta-ol; cholesterol; cholesteryl ester; desmosterol; formic acid; geranyl diphosphate; hexadecanoic acid; isopentenyl diphosphate; lanosterol; mevalonic acid; prenyl diphosphate; squalene; water; zymosterol
The pairs below are inferred automatically from reactions and complexes. Any citations are for those, not for the pair itself.

Network:
- ACAT1 catalyses a step that precedes the step catalysed by ACAT2 [PMID 5725512, 15733928, 17371050]; HMGCS2 [PMID 676035, 3709573, 5725512, 7893153, 11479731, 17371050].
- ACAT2 catalyses a step that precedes the step catalysed by ACAT1 [PMID 5725512, 15733928, 17371050]; HMGCS2 [PMID 1358203, 7893153, 15733928].
- CYP51A1 catalyses a step that precedes the step catalysed by TM7SF2 [PMID 2007571, 3771545, 8619637, 11969204, 12618959, 16784888 and 1 more].
- DHCR24 catalyses a step that precedes the step catalysed by CYP51A1, MSMO1; EBP [PMID 10391218, 10391219, 11519011, 14404284, 17984220, 19520779 and 2 more]; SC5D [PMID 3037232, 10344195, 10786622, 11519011, 12189593, 17984220 and 2 more].
- EBP catalyses a step that precedes the step catalysed by DHCR24 [PMID 3037232, 9894009, 10391219, 11519011, 12133002, 17984220 and 2 more]; SC5D [PMID 2422166, 3997841, 9291139, 9894009, 10344195, 10391218 and 8 more].
- FDFT1 catalyses a step that precedes the step catalysed by SQLE [PMID 7864626, 10666321, 10896663].
- FDPS catalyses a step that precedes the step catalysed by GGPS1 [PMID 7295734, 9741684, 10026212, 16684881, 16698791, 33246356].
- GGPS1 catalyses a step that precedes the step catalysed by FDPS [PMID 7295734, 9741684, 10026212, 16684881, 16698791, 33246356].
- HMGCS2 catalyses a step that precedes the step catalysed by ACAT1 [PMID 676035, 3709573, 5725512, 7893153, 11479731, 17371050]; ACAT2 [PMID 1358203, 7893153, 15733928].
- LSS catalyses a step that precedes the step catalysed by CYP51A1 [PMID 2007571, 3771545, 5918048, 8593458, 8619637, 11969204 and 2 more]; DHCR24 [PMID 1577721, 3356951, 3746668, 5918048, 8593458, 14404284 and 3 more].
- MSMO1 catalyses a step that precedes the step catalysed by NSDHL [PMID 240818, 4401584, 7228857, 8663358, 10710235, 12829805 and 1 more].
- MVD catalyses a step that precedes the step catalysed by FDPS [PMID 7295734, 8188698, 8626466, 9741684, 10026212, 16684881 and 2 more]; GGPS1 [PMID 6833883, 8626466, 9741684, 10026212, 16684881, 16698791 and 6 more].
- NSDHL catalyses a step that precedes the step catalysed by HSD17B7 [PMID 4401584, 10710235, 11969204, 12829805, 14506130].
- SC5D catalyses a step that precedes the step catalysed by DHCR24, EBP.
- SQLE catalyses a step that precedes the step catalysed by LSS [PMID 5918048, 8593458, 10666321, 14766201].
- TM7SF2 catalyses a step that precedes the step catalysed by DHCR24; MSMO1 [PMID 16784888].
- 4a-Carboxy-4b-methyl-5a-cholesta-8,24-dien-3b-ol is consumed under control of NSDHL.
- Coenzyme A is consumed under control of ACAT1, ACAT2.
- Each of acetoacetyl-CoA, acetyl-CoA is consumed under control of ACAT1, ACAT2, HMGCS2.
- water is consumed under control of HMGCS2.
- squalene is consumed under control of SQLE [PMID 10666321].
- (S)-2,3-epoxysqualene is consumed under control of LSS [PMID 5918048, 8593458, 14766201, 17925399, 17925400, 18830876 and 1 more].
- (3S)-3-hydroxy-3-methylglutaryl-CoA is consumed under control of HMGCR [PMID 2991281, 6833883, 17015489, 18216769].
- hexadecanoic acid is consumed under control of LIPA, SOAT1.
- (R)-5-diphosphomevalonic acid is consumed under control of MVD [PMID 6833883, 8188698, 8626466, 17015489, 18216769].
- prenyl diphosphate is consumed under control of FDPS, GGPS1 [PMID 9741684, 10026212, 16684881, 33246356]; IDI1.
- cholesterol is consumed under control of DHCR24, LIPA; SOAT1 [PMID 8049197, 8407899, 9020103, 9756920, 9857049, 10438503 and 4 more].
- 5alpha-cholesta-7,24-dien-3beta-ol is consumed under control of DHCR24 [PMID 3037232, 11519011, 17984220, 19520779, 19520780].
- lanosterol is consumed under control of CYP51A1 [PMID 2007571, 3771545, 8619637, 11969204, 18694951, 20149798]; DHCR24 [PMID 1577721, 3356951, 3746668, 14404284, 23050906, 24095826].
- isopentenyl diphosphate is consumed under control of FDPS, GGPS1, IDI1.
- 5alpha-cholest-7-en-3beta-ol is consumed under control of DHCR24; EBP [PMID 11111101]; SC5D [PMID 10344195, 10786622, 12189593, 12812989, 14404284, 26114596].
- geranyl diphosphate is consumed under control of FDPS, GGPS1 [PMID 9741684, 10026212, 16684881].
- 2-trans,6-trans-farnesyl diphosphate is consumed under control of FDFT1.
- (R)-5-phosphomevalonic acid is consumed under control of PMVK.
- desmosterol is consumed under control of DHCR24 [PMID 6833883, 11519011, 17015489, 17984220, 18216769, 19520779 and 2 more].
- cholesta-5,7-dien-3beta-ol is consumed under control of DHCR24, EBP, SC5D.
- 4,4-dimethyl-5alpha-cholesta-8,14,24-trien-3beta-ol is consumed under control of TM7SF2 [PMID 12618959, 16784888].
- zymosterol is consumed under control of DHCR24 [PMID 11519011, 14404284, 17984220, 19520779, 19520780, 26114596]; EBP [PMID 2422166, 9894009, 10391218, 10391219, 12133002].
- 14-demethyllanosterol is consumed under control of DHCR24, MSMO1.
- mevalonic acid is consumed under control of MVK [PMID 9392419].
- Each of 7-dehydrodesmosterol, 24,25-dihydrolanosterol is consumed under control of DHCR24.
- 3-Keto-4-methylzymosterol is consumed under control of HSD17B7.
- 4a-Carboxy-4b-methyl-5a-cholesta-8,24-dien-3b-ol is used to produce 3-Keto-4-methylzymosterol.
- Coenzyme A is used to produce acetyl-CoA.
- acetoacetyl-CoA is used to produce (3S)-3-hydroxy-3-methylglutaryl-CoA, Coenzyme A, acetyl-CoA.
- acetyl-CoA is used to produce (3S)-3-hydroxy-3-methylglutaryl-CoA, Coenzyme A, acetoacetyl-CoA.
- water is used to produce (3S)-3-hydroxy-3-methylglutaryl-CoA, Coenzyme A.
- squalene is used to produce (S)-2,3-epoxysqualene [PMID 1964954, 10666321].
- (S)-2,3-epoxysqualene is used to produce lanosterol [PMID 5918048, 8593458, 14766201, 17925399, 17925400, 18830876 and 1 more].
- (3S)-3-hydroxy-3-methylglutaryl-CoA is used to produce Coenzyme A, mevalonic acid.
- hexadecanoic acid is used to produce cholesteryl ester, water.
- (R)-5-diphosphomevalonic acid is used to produce isopentenyl diphosphate.
- prenyl diphosphate is used to produce isopentenyl diphosphate; geranyl diphosphate [PMID 9741684, 10026212, 16684881, 33246356].
- cholesterol is used to produce water; cholesteryl ester [PMID 4335615, 4340992, 8049197, 8407899, 9756920, 9829992 and 7 more]; desmosterol [PMID 11111101].
- 5alpha-cholesta-7,24-dien-3beta-ol is used to produce 5alpha-cholest-7-en-3beta-ol [PMID 7946524, 17984220, 19520779, 19520780]; 7-dehydrodesmosterol [PMID 3997841, 10344195, 12189593, 12812989].
- lanosterol is used to produce 4,4-dimethyl-5alpha-cholesta-8,14,24-trien-3beta-ol [PMID 2007571, 3771545, 7946524, 8619637, 10405341, 11111101 and 2 more]; 24,25-dihydrolanosterol [PMID 14404284, 23050906, 24095826]; formic acid.
- isopentenyl diphosphate is used to produce 2-trans,6-trans-farnesyl diphosphate, geranyl diphosphate, prenyl diphosphate.
- 5alpha-cholest-7-en-3beta-ol is used to produce 5alpha-cholesta-7,24-dien-3beta-ol [PMID 7946524]; 5alpha-cholest-8-en-3beta-ol [PMID 4475632, 5810070, 11111101, 12133002]; cholesta-5,7-dien-3beta-ol [PMID 10344195, 12189593, 12812989, 14404284, 26114596].
- geranyl diphosphate is used to produce 2-trans,6-trans-farnesyl diphosphate.
- 2-trans,6-trans-farnesyl diphosphate is used to produce squalene.
- (R)-5-phosphomevalonic acid is used to produce (R)-5-diphosphomevalonic acid.
- desmosterol is used to produce cholesterol [PMID 6833883, 11111101, 11519011, 17015489, 17984220, 18216769 and 2 more].
- cholesta-5,7-dien-3beta-ol is used to produce 5alpha-cholest-7-en-3beta-ol, 7-dehydrodesmosterol, 8-Dehydrocholesterol, calciol; cholesterol [PMID 9465114, 14404284, 15670717, 26114596].
- 4,4-dimethyl-5alpha-cholesta-8,14,24-trien-3beta-ol is used to produce 14-demethyllanosterol [PMID 7946524, 9878250, 11969204, 12618959, 16784888].
- zymosterol is used to produce 5alpha-cholesta-7,24-dien-3beta-ol [PMID 2422166, 10391218, 10391219]; 5alpha-cholest-8-en-3beta-ol [PMID 9291139, 9638657, 11519011, 12162789, 14404284, 17984220 and 3 more].
- 14-demethyllanosterol is used to produce 4a-Carboxy-4b-methyl-5a-cholesta-8,24-dien-3b-ol [PMID 6299366, 7430141, 14653780]; 4,4-Dimethyl-5a-cholesta-8-en-3b-ol.
- 4alpha-methylzymosterol is used to produce zymosterol [PMID 11108725].
- mevalonic acid is used to produce (R)-5-phosphomevalonic acid.
- 7-dehydrodesmosterol is used to produce desmosterol [PMID 9465114, 10329655, 11111101]; cholesta-5,7-dien-3beta-ol.
- 24,25-dihydrolanosterol is used to produce lanosterol.
- 3-Keto-4-methylzymosterol is used to produce 4alpha-methylzymosterol.
- Each of ACAT1, ACAT2 controls production of Coenzyme A, acetoacetyl-CoA, acetyl-CoA.
- CYP51A1 controls production of 4,4-dimethyl-5alpha-cholesta-8,14,24-trien-3beta-ol [PMID 2007571, 3771545, 8619637, 11969204, 20149798]; formic acid.
- DHCR24 controls production of 4,4-Dimethyl-5a-cholesta-8-en-3b-ol, 5alpha-cholesta-7,24-dien-3beta-ol, 7-dehydrodesmosterol, cholesta-5,7-dien-3beta-ol, desmosterol, lanosterol; cholesterol [PMID 6833883, 11519011, 17015489, 17984220, 18216769, 19520779 and 2 more]; 5alpha-cholest-8-en-3beta-ol [PMID 11519011, 14404284, 17984220, 19520779, 19520780, 26114596]; 5alpha-cholest-7-en-3beta-ol [PMID 3037232, 11519011, 17984220, 19520779, 19520780]; 24,25-dihydrolanosterol [PMID 1577721, 3356951, 3746668, 14404284, 23050906, 24095826].
- EBP controls production of cholesterol; 5alpha-cholesta-7,24-dien-3beta-ol [PMID 2422166, 9894009, 10391218, 10391219, 12133002]; 5alpha-cholest-8-en-3beta-ol [PMID 11111101].
- FDFT1 controls production of squalene [PMID 1318747, 7864626, 10896663].
- Each of FDPS, GGPS1 controls production of geranyl diphosphate [PMID 9741684, 10026212, 16684881, 33246356]; 2-trans,6-trans-farnesyl diphosphate.
- HMGCR controls production of Coenzyme A, mevalonic acid.
- HMGCS2 controls production of Coenzyme A; (3S)-3-hydroxy-3-methylglutaryl-CoA [PMID 1358203, 7893153, 11479731].
- HSD17B7 controls production of 4alpha-methylzymosterol [PMID 12829805].
- IDI1 controls production of prenyl diphosphate [PMID 8806705]; isopentenyl diphosphate.
- LIPA controls production of cholesteryl ester, water.
- LSS controls production of lanosterol [PMID 5918048, 8593458, 14766201, 17925399, 17925400, 18830876 and 1 more].
- MSMO1 controls production of 4a-Carboxy-4b-methyl-5a-cholesta-8,24-dien-3b-ol.
- MVD controls production of isopentenyl diphosphate.
- MVK controls production of (R)-5-phosphomevalonic acid.
- NSDHL controls production of 3-Keto-4-methylzymosterol.
- PMVK controls production of (R)-5-diphosphomevalonic acid [PMID 6833883, 11111079, 14729858, 16519518, 17015489, 18216769].
- SC5D controls production of 5alpha-cholest-7-en-3beta-ol; cholesta-5,7-dien-3beta-ol [PMID 10344195, 10786622, 12189593, 12812989, 14404284, 26114596].
- SOAT1 controls production of water; cholesteryl ester [PMID 8049197, 8407899, 9756920, 10438503, 11584272, 15850387 and 2 more].
- SQLE controls production of (S)-2,3-epoxysqualene [PMID 10666321].
- TM7SF2 controls production of 14-demethyllanosterol [PMID 12618959, 16784888].
- Coenzyme A reacts with acetoacetyl-CoA.
- acetoacetyl-CoA reacts with acetyl-CoA, water.
- acetyl-CoA reacts with water.
- hexadecanoic acid reacts with cholesterol.
- prenyl diphosphate reacts with isopentenyl diphosphate.
- isopentenyl diphosphate reacts with geranyl diphosphate.